An enzyme

Reaction
- 9-cis,12-cis-octadecadienoate = 9-cis,11-trans-octadecadienoate

Reactions in KEGG
- Linoleate <=> Rumenic acid (R03627)

Substrates
- 9-cis,12-cis-octadecadienoate

Products
- 9-cis,11-trans-octadecadienoate

Pathways
- Linoleic acid metabolism (map00591)

The enzyme described above: linoleate isomerase
EC 5.2.1.5
Class: Isomerases > cis-trans-Isomerases > cis-trans Isomerases (only sub-subclass identified to date)
Systematic name: linoleate Delta12-cis-Delta11-trans-isomerase
Also called: linoleic acid isomerase

History
- EC 5.2.1.5 created 1972

References
- Kepler CR and Tove SB. Biohydrogenation of unsaturated fatty acids. 3. Purification and properties of a linoleate delta-12-cis, delta-11-trans-isomerase from Butyrivibrio fibrisolvens. J Biol Chem 242:5686-92 (1967) PMID:5633396
